ATPase, H+ transporting, lysosomal accessory protein 1 (ATPase, H+ transporting, lysosomal accessory protein 1, isoform CRA_d) (cDNA FLJ78461, highly similar to Homo sapiens ATPase, H+ transporting, lysosomal accessory protein 1 (ATP6AP1), mRNA) (Fragment (gene ATP6AP1, UniProt Q15904, HMDBP09536)

Organism: Homo sapiens
Type: enzyme
Domains: ATP-synt_S1 (PF05827)

Associated metabolites
Adenosine triphosphate; ADP; Phosphate; Water; Prolyl

Gene Ontology
Component: intrinsic to membrane; membrane; integral to membrane; cell; proton-transporting two-sector atpase complex
Function: hydrogen-transporting atpase activity, rotational mechanism; ion transporter activity; cation transporter activity; monovalent inorganic cation transporter activity; hydrogen ion transporter activity; hydrogen-transporting atp synthase activity, rotational mechanism; transporter activity
Process: atp synthesis coupled proton transport; atp biosynthesis; nucleoside phosphate metabolism; group transfer coenzyme metabolism; coenzyme metabolism; cofactor metabolism; cellular metabolism; physiological process; metabolism